MNXR171950: reaction in the MetaNetX namespace

Reaction: fumarate + L-cysteine = S-[(2R)-succino]-L-cysteine
Mass and charge balanced.

The same reaction in each source database:
- MetaCyc RXN-22606: L-cysteine + fumarate => S-(2-succinyl)-L-cysteine
- Rhea 63168: fumarate + L-cysteine = S-(2-succino)-L-cysteine
- Rhea 82379: fumarate + L-cysteine = S-[(2R)-succino]-L-cysteine
